Reaction: Benzyloxycarbonyl-Gln-Phe + N,N-dimethyl-1,4-phenylenediamine = NH4(+) + Protein N5-alkylglutamine
Not balanced or not checked.
Compounds:
- Benzyloxycarbonyl-Gln-Phe (MNXM167193; sabiorkM:20819)
- N,N-dimethyl-1,4-phenylenediamine (MNXM3664; chebi:15783), C8H12N2, charge 0, SMILES CN(C)C1=CC=C(N)C=C1
- NH4(+) (MNXM729302; chebi:28938), H4N, charge 1, SMILES [H][N+]([H])([H])[H]
- Protein N5-alkylglutamine (MNXM732494; sabiorkM:6755), C6H8N3O3*3, charge 0, SMILES [*]NC(=O)CCC(NC([*])=O)C(=O)N[*]

The same reaction in each source database:
- SABIO-RK: N,N-Dimethyl-1,4-phenylenediamine + Benzyloxycarbonyl-Gln-Phe = NH3 + Protein N5-alkylglutamine

Names: protein-glutamine gamma-glutamyltransferase
EC numbers: 2.3.2.13 (protein-glutamine gamma-glutamyltransferase)
Source identifiers: SABIO-RK 6832
MetaNetX MNXR132977
